Single-stranded RNA stabilization enabled by elavl1a Drer
Organism: Danio rerio
Type: Gene Ontology causal activity model
Gene products: elavl1a

Activities:
1. single-stranded RNA binding, enabled by elavl1a [PMID 32423473]
   is causally upstream of, positive effect (+) RNA stabilization [PMID 32423473]